Escherichia coli K-12 MG1655: transport reactions (part 5 of 6)

Source: EcoCyc

Reactions (part 5 of 6):
- H+ [out] + thymidine [out] => H+ [in] + thymidine [in] (TRANS-RXN-108H; location: inner membrane (sensu Gram-negative Bacteria))
   enzyme: nucleoside:H+ symporter, encoded by nupG (b2964); evidence: experimental, PMID 374403, 15513740
   enzyme: nucleoside:H+ symporter, encoded by nupC (b2393); evidence: experimental, PMID 374403, 14668133
- H+ [out] + (S)-lactate [out] <=> H+ [in] + (S)-lactate [in] (TRANS-RXN-104; location: inner membrane (sensu Gram-negative Bacteria))
   enzyme: (S)-lactate transporter, encoded by glcA (b2975); evidence: computational, experimental, PMID 11283302, 10692148
   enzyme: (S)-lactate transporter, encoded by lldP (b3603); evidence: experimental, PMID 8407843
- glycolate [out] + Na+ [out] <=> glycolate [in] + Na+ [in] (RXN0-5111; location: inner membrane (sensu Gram-negative Bacteria))
   enzyme: glycolate:cation symporter, encoded by actP (b4067); evidence: experimental, PMID 14563880
- H+ [out] + melibionate [out] <=> H+ [in] + melibionate [in] (RXN-17755; location: inner membrane (sensu Gram-negative Bacteria))
   enzyme: melibionate:H+ symporter, encoded by melB (b4120); evidence: curator inference, PMID 2185831, 8031825, 45782, 3311166
   enzyme: melibionate:H+ symporter, encoded by lacY (b0343); evidence: curator inference, PMID 336372
- sulfate [out] + H+ [out] <=> sulfate [in] + H+ [in] (TRANS-RXN0-586; location: inner membrane (sensu Gram-negative Bacteria))
   enzyme: sulfate:H+ symporter, encoded by cysZ (b2413); inhibited by sulfite; Km sulfate 8.9 µM; evidence: experimental, PMID 6302202, 24657232
- D-fructofuranose 6-phosphate [out] + phosphate [in] <=> phosphate [out] + D-fructofuranose 6-phosphate [in] (TRANS-RXN0-501; location: inner membrane (sensu Gram-negative Bacteria))
   enzyme: fructose-6-phosphate:phosphate antiporter, encoded by uhpT (b3666); evidence: experimental, PMID 5330662
- H+ [out] + N-acetyl-β-D-glucosamine(anhydrous)-N-acetylmuramate [out] <=> H+ [in] + N-acetyl-β-D-glucosamine(anhydrous)-N-acetylmuramate [in] (TRANS-RXN0-258; location: inner membrane (sensu Gram-negative Bacteria))
   enzyme: transport of N-acetyl-β-D-glucosamine(anhydrous)-N-acetylmuramate, encoded by ampG (b0433); evidence: experimental, PMID 12426329
- a-Tat-pathway-protein-substrate [in] => a-Tat-pathway-protein-substrate [out] (TRANS-RXN0-181; location: inner membrane (sensu Gram-negative Bacteria))
   enzyme: TatABCE protein export complex, encoded by tatA (b3836) + tatE (b0627) + tatC (b3839) + tatB (b3838); evidence: experimental, PMID 9546395, 11422364, 11350936
- cadaverine [in] + L-lysine [out] <=> cadaverine [out] + L-lysine [in] (TRANS-RXN-68; location: inner membrane (sensu Gram-negative Bacteria))
   enzyme: lysine:cadaverine antiporter, encoded by cadB (b4132); inhibited by putrescine (competitive), L-arginine (competitive), agmatine (competitive), L-ornithine (competitive); Km cadaverine 303 µM; evidence: computational, experimental, PMID 1556085, 14982633
- 5-aminopentanoate [out] + H+ [out] <=> 5-aminopentanoate [in] + H+ [in] (TRANS-RXN-384; location: inner membrane (sensu Gram-negative Bacteria))
   enzyme: 5-aminopentanoate:H+ symporter, encoded by gabP (b2663); evidence: experimental, PMID 8557687
- deoxycholate [membrane] + H+ [membrane] => deoxycholate [out] + H+ [in] (TRANS-RXN-352; location: extracellular space to cytosol)
   enzyme: multidrug efflux pump AcrEF-TolC, encoded by acrF (b3266) + acrE (b3265) + tolC (b3035); evidence: experimental, PMID 11566977. Note: AcrEF-TolC is predicted to export its substrates from the periplasm and/or the periplasm/inner membrane interface according to the following reaction:  substrate + H+(periplasmic space) → substrate(extracellular) + H+(cytoplasm)
   enzyme: deoxycholate efflux pump, encoded by mdtF (b3514) + mdtE (b3513) + tolC (b3035); evidence: experimental, PMID 11566977, 11914367. Note: By analogy with the tripartite AcrAB-TolC multidrug efflux pump, MdtEF-TolC mediated efflux is predicted to be dependent on the proton motive force and export substrates from the periplasm and/or the periplasm/inner membrane interface according to the following reaction: substrate + H+(periplasmic space) → substrate(extracellular) + H+(cytoplasm)
   enzyme: deoxycholate efflux pump, encoded by mdtA (b2074) + mdtB (b2075) + mdtC (b2076) + tolC (b3035); evidence: experimental, PMID 12107133, 11566977. Note: By analogy with the tripartite AcrAB-TolC multidrug efflux pump, MdtABC-TolC mediated efflux is predicted to be dependent on the proton motive force and export its substrates from the periplasm and/or the periplasmic inner membrane surface according to the following reaction: substrate + H+(periplasmic space) → substrate(extracellular) + H+(cytoplasm)
- pyruvate [out] + H+ [out] <=> pyruvate [in] + H+ [in] (TRANS-RXN-335; location: inner membrane (sensu Gram-negative Bacteria))
   enzyme: pyruvate:H+ symporter, encoded by cstA (b0598); inhibited by 2,4-dinitrophenol, carbonylcyanide m-chlorophenylhydrazone; Km pyruvate 242 µM; evidence: experimental, PMID 33260635
   enzyme: pyruvate:H+ symporter, encoded by btsT (b4354); inhibited by carbonylcyanide m-chlorophenylhydrazone, 2,4-dinitrophenol, 3-bromopyruvate (competitive); Km pyruvate 16 µM; evidence: experimental, PMID 29061664
- tellurite [out] + H+ [out] <=> tellurite [in] + H+ [in] (TRANS-RXN-280; location: inner membrane (sensu Gram-negative Bacteria))
   enzyme: metal phosphate:H+ symporter PitA, encoded by pitA (b3493); evidence: experimental, PMID 23189244
- L-fucose [out] + H+ [out] => L-fucose [in] + H+ [in] (TRANS-RXN-20; location: inner membrane (sensu Gram-negative Bacteria))
   enzyme: fucose:H+ symporter, encoded by fucP (b2801); Km L-galactose 7400 µM, D-arabinose 12200 µM, L-fucose 900 µM; evidence: computational, experimental, PMID 2829831, 8052131, 9529885, 34929170
- D-galacturonate [out] + H+ [out] <=> D-galacturonate [in] + H+ [in] (TRANS-RXN-123; location: inner membrane (sensu Gram-negative Bacteria))
   enzyme: D-galacturonate transporter, encoded by exuT (b3093); evidence: computational, experimental, PMID 9529885, 6343797, 783117
- H+ [out] + 2'-deoxyinosine [out] => H+ [in] + 2'-deoxyinosine [in] (TRANS-RXN-108E; location: inner membrane (sensu Gram-negative Bacteria))
   enzyme: nucleoside:H+ symporter, encoded by nupG (b2964), nupC (b2393); evidence: curator inference
- H+ [out] + L-arabinose [out] <=> H+ [in] + L-arabinose [in] (TRANS-RXN-10; location: inner membrane (sensu Gram-negative Bacteria))
   enzyme: transport of arabinose, encoded by araE (b2841); evidence: computational, experimental, PMID 1419050, 6282256
- 2 chloride [out] + H+ [in] <=> 2 chloride [in] + H+ [out] (RXN0-2501; location: inner membrane (sensu Gram-negative Bacteria))
   enzyme: chloride:H+ antiporter ClcA, encoded by clcA (b0155); inhibited by 4,4'-diisothiocyanostilbene-2,2'-disulfonate, fluoride; evidence: experimental, PMID 14985752. Note: The purified enzyme, reconstituted in lipid bilayers also transports nitrate and thiocyanate; proton coupling is reduced with NO3- and absent with thiocyanate [PMID 16905147]
   enzyme: chloride:H+ antiporter, encoded by clcB (b1592); evidence: computational, curator inference, PMID 10539975. Note: ClcB from E. coli K-12 shows 81% identity with the experimentally characterized chloride:proton antiporter, CLC-ck2 from Citrobacter koseri (UniProt ID, A8AGW0) [PMID 23199933].
- fumarate [out] + 2 H+ [out] <=> fumarate [in] + 2 H+ [in] (TRANS-RXN0-553; location: inner membrane (sensu Gram-negative Bacteria))
   enzyme: fumarate transporter, encoded by dauA (b1206); evidence: experimental, PMID 23278959
   enzyme: transport of fumarate, encoded by dctA (b3528); evidence: experimental, PMID 359555
- sulfadiazine [in] + 2 H+ [out] <=> 2 H+ [in] + sulfadiazine [out] (TRANS-RXN0-493; location: inner membrane (sensu Gram-negative Bacteria))
   enzyme: sulfadiazine:H+ antiporter, encoded by emrE (b0543); evidence: experimental, PMID 7896833. Note: EmrE may also mediate efflux with a 1:1 substrate:proton stoichiometry [PMID 29114048].
- H+ [out] + L-lyxopyranose [out] <=> H+ [in] + L-lyxopyranose [in] (TRANS-RXN0-236; location: inner membrane (sensu Gram-negative Bacteria))
   enzyme: transport of L-lyxose, encoded by rhaT (b3907); evidence: experimental, PMID 1650346
- H+ [out] + a D-glucoronoside [out] <=> H+ [in] + a D-glucoronoside [in] (TRANS-RXN-98; location: inner membrane (sensu Gram-negative Bacteria))
   enzyme: transporrt of a glucuronide, encoded by uidB (b1616); evidence: computational, experimental, PMID 8830272
- H+ [out] + 3-(3-hydroxyphenyl)propanoate [out] <=> H+ [in] + 3-(3-hydroxyphenyl)propanoate [in] (TRANS-RXN-61; location: inner membrane (sensu Gram-negative Bacteria))
   enzyme: transport of 3-(3-hydroxyphenyl)propionate, encoded by mhpT (b0353); evidence: computational, experimental, PMID 9098055
- cetylpyridinium [in] + H+ [out] <=> cetylpyridinium [out] + H+ [in] (TRANS-RXN-368; location: inner membrane (sensu Gram-negative Bacteria))
   enzyme: cetylpyridinium:H+ antiporter, encoded by gdx (b4148); evidence: experimental, PMID 11948170
- D-glucuronate [out] + H+ [out] <=> D-glucuronate [in] + H+ [in] (TRANS-RXN-35; location: inner membrane (sensu Gram-negative Bacteria))
   enzyme: D-glucuronate transporter, encoded by exuT (b3093); evidence: computational, experimental, PMID 783117, 9529885
- magnesium hydrogenphosphate [out] + H+ [out] <=> magnesium hydrogenphosphate [in] + H+ [in] (TRANS-RXN-277; location: inner membrane (sensu Gram-negative Bacteria))
   enzyme: metal phosphate:H+ symporter PitB, encoded by pitB (b2987); evidence: experimental, PMID 8110778
   enzyme: metal phosphate:H+ symporter PitA, encoded by pitA (b3493); evidence: experimental, PMID 8110778
- 2 H+ [out] + L-glutamate [out] <=> 2 H+ [in] + L-glutamate [in] (TRANS-RXN-162; location: inner membrane (sensu Gram-negative Bacteria))
   enzyme: L-glutamate:H+ symporter, encoded by gltP (b4077); Km L-glutamate 5 µM; evidence: experimental, PMID 2576660, 1971622, 336628
- 2 H+ [out] + orotate [out] <=> 2 H+ [in] + orotate [in] (TRANS-RXN-121C; location: inner membrane (sensu Gram-negative Bacteria))
   enzyme: transport of orotate, encoded by dctA (b3528); evidence: computational, experimental, PMID 8955389, 8031825
- H+ [out] + cytidine [out] => H+ [in] + cytidine [in] (TRANS-RXN-108B; location: inner membrane (sensu Gram-negative Bacteria))
   enzyme: nucleoside:H+ symporter, encoded by nupG (b2964); evidence: experimental, PMID 374403, 15513740
   enzyme: nucleoside:H+ symporter, encoded by nupC (b2393); evidence: experimental, PMID 374403, 14668133
- D-arabinose [out] + H+ [out] <=> D-arabinose [in] + H+ [in] (RXN0-7221; location: inner membrane (sensu Gram-negative Bacteria))
   enzyme: D-arabinose:H+ symporter, encoded by fucP (b2801); evidence: experimental, PMID 4928018, 2829831. Note: D-arabinose does not act to induce the fuc regulon of WT E. coli K-12 and cannot serve as the sole carbon source in the absence of induction by L-fucose.
- agmatine [in] + L-arginine [out] <=> agmatine [out] + L-arginine [in] (RXN0-2162; location: inner membrane (sensu Gram-negative Bacteria))
   enzyme: arginine:agmatine antiport, encoded by adiC (b4115); Km L-arginine 80 µM; evidence: experimental, PMID 12867448, 14594828, 17099215
- L-glyceraldehyde 3-phosphate [out] + phosphate [in] <=> L-glyceraldehyde 3-phosphate [in] + phosphate [out] (TRANS-RXN0-534; location: inner membrane (sensu Gram-negative Bacteria))
   enzyme: L-glyceraldehyde-3-phosphate:phosphate antiporter, encoded by uhpT (b3666); evidence: experimental, PMID 6995450
- p-aminobenzoyl glutamate [out] + H+ [out] <=> p-aminobenzoyl glutamate [in] + H+ [in] (TRANS-RXN0-452; location: inner membrane (sensu Gram-negative Bacteria))
   enzyme: p-aminobenzoyl glutamate:H+ symporter, encoded by abgT (b1336); inhibited by carbonylcyanide m-chlorophenylhydrazone, azide, fluoride; Km p-aminobenzoyl glutamate 123 µM; evidence: experimental, PMID 17307853, 9829935
- H+ [out] + 5-dehydro-D-gluconate [out] <=> 5-dehydro-D-gluconate [in] + H+ [in] (TRANS-RXN0-228; location: inner membrane (sensu Gram-negative Bacteria))
   enzyme: 5-ketogluconate transporter, encoded by idnT (b4265); evidence: experimental, PMID 17088549
- H+ [out] + melibiose [out] <=> H+ [in] + melibiose [in] (TRANS-RXN-94; location: inner membrane (sensu Gram-negative Bacteria))
   enzyme: melibiose:H+ symporter, encoded by lacY (b0343); evidence: experimental, PMID 336372, 34929170
   enzyme: melibiose:H+/Na+/Li+ symporter, encoded by melB (b4120); evidence: computational, experimental, PMID 2185831, 8031825, 45782, 3311166
- H+ [out] + L-phenylalanine [out] <=> H+ [in] + L-phenylalanine [in] (TRANS-RXN-56; location: inner membrane (sensu Gram-negative Bacteria))
   enzyme: L-phenylalanine:H+ symporter, encoded by aroP (b0112); Km L-phenylalanine 0.47 µM; evidence: experimental, PMID 9150230, 4919744
   enzyme: phenylalanine:H+ symporter PheP, encoded by pheP (b0576); evidence: computational, experimental, PMID 1711024, 10735864
- carbonylcyanide m-chlorophenylhydrazone [in] + H+ [membrane] => carbonylcyanide m-chlorophenylhydrazone [out] + H+ [in] (TRANS-RXN-364; location: extracellular space to cytosol)
   enzyme: CCCP efflux pump, encoded by emrB (b2686) + emrA (b2685) + tolC (b3035); evidence: experimental, PMID 1409590, 7730261. Note: EmrAB-TolC mediated efflux is predicted to be dependent on the proton motive force; substrates are exported according to the following reaction: substrate(cytosol) + H+(periplasm) → substrate (extracellular) + H+(cytosol)
- norfloxacin [in] + Na+ [out] <=> norfloxacin [out] + Na+ [in] (TRANS-RXN-347; location: inner membrane (sensu Gram-negative Bacteria))
   enzyme: norfloxacin:Na+ antiport, encoded by mdtK (b1663); inhibited by carbonylcyanide m-chlorophenylhydrazone; evidence: experimental, PMID 9661020, 18591276, 11566977
- H+ [out] + D-xylose [out] <=> H+ [in] + D-xylose [in] (TRANS-RXN-30; location: inner membrane (sensu Gram-negative Bacteria))
   enzyme: D-xylose:H+ symporter, encoded by xylE (b4031); inhibited by D-glucose (competitive); Km aldehydo-D-quinovose 200 µM, D-xylose 1700 µM; evidence: computational, experimental, PMID 2820984, 1419050, 34929170
- 4-aminobutanoate [in] + L-glutamate [out] <=> L-glutamate [in] + 4-aminobutanoate [out] (TRANS-RXN-261; location: inner membrane (sensu Gram-negative Bacteria))
   enzyme: L-glutamate:4-aminobutyrate antiporter, encoded by gadC (b1492); evidence: computational, experimental, PMID 8682809, 17209032
- an aminoglycoside [in] + H+ [membrane] => an aminoglycoside [out] + H+ [in] (TRANS-RXN-1551; location: extracellular space to cytosol)
   enzyme: multidrug efflux pump AcrAD-TolC, encoded by acrA (b0463) + acrD (b2470) + tolC (b3035); evidence: experimental, PMID 15743938, 10692383
- Na+ [out] + L-proline [out] <=> Na+ [in] + L-proline [in] (TRANS-RXN-118; location: inner membrane (sensu Gram-negative Bacteria))
   enzyme: proline:Na+ symporter, encoded by putP (b1015); Km Na+ 700 µM, L-proline 2 µM; evidence: computational, experimental, PMID 3007935, 9693004, 8031825, 3512540
- succinate [in] + (S)-malate [out] <=> (S)-malate [in] + succinate [out] (TRANS-RXN-106B; location: inner membrane (sensu Gram-negative Bacteria))
   enzyme: succinate:malate antiport, encoded by dcuA (b4138); evidence: experimental, PMID 7961398
   enzyme: malate:succinate antiporter, encoded by dcuB (b4123); evidence: experimental, PMID 7961398
- D-glucose [out] + H+ [out] => D-glucose [in] + H+ [in] (RXN0-7077; location: inner membrane (sensu Gram-negative Bacteria))
   enzyme: transport of D-glucose, encoded by galP (b2943); evidence: experimental, PMID 15558, 9182541
- O-acetyl-L-serine [in] => O-acetyl-L-serine [out] (RXN0-1923; location: inner membrane (sensu Gram-negative Bacteria))
   enzyme: export of O-acetyl-L-serine, encoded by eamB (b2578); evidence: experimental, PMID 12562784
   enzyme: O-acetyl-L-serine exporter, encoded by eamA (b1533); evidence: experimental, PMID 10844694, 12562784
- urate [out] + H+ [out] <=> urate [in] + H+ [in] (TRANS-RXN0-530; location: inner membrane (sensu Gram-negative Bacteria))
   enzyme: urate:H+ symporter, encoded by uacT (b2888); Km urate 500 µM; evidence: experimental, PMID 22437829
- a dipeptide [out] + H+ [out] <=> a dipeptide [in] + H+ [in] (TRANS-RXN0-288; location: inner membrane (sensu Gram-negative Bacteria))
   enzyme: dipeptide transport, encoded by dtpD (b0709); evidence: experimental, PMID 25066136. Note: The coupling stoichiometry of dipeptide:proton symport is not known.
   enzyme: transport of a dipeptide, encoded by dtpA (b1634); evidence: experimental, PMID 17158458, 18485005. Note: DtpA transports glycyl-sarcosine with an apparent Km of 1mM [PMID 18485005].
   enzyme: transport of a dipeptide, encoded by dtpB (b3496); evidence: experimental, PMID 18485005. Note: DtpB transports glycyl-sarcosine with an apparent Km of 6.5mM [PMID 18485005].
   enzyme: transport of a dipeptide, encoded by dtpC (b4130); evidence: experimental, PMID 19703419, 24440353, 22940668
- H+ [out] + cadaverine [out] <=> H+ [in] + cadaverine [in] (TRANS-RXN0-212; location: inner membrane (sensu Gram-negative Bacteria))
   enzyme: cadaverine:H+ symporter, encoded by cadB (b4132); inhibited by L-lysine (competitive), putrescine (competitive), agmatine (competitive), L-ornithine (competitive); Km cadaverine 20.8 µM; evidence: experimental, PMID 14982633
- H+ [out] + α-lactose [in] <=> H+ [in] + α-lactose [out] (TRANS-RXN-82; location: inner membrane (sensu Gram-negative Bacteria))
   enzyme: sugar exporter SetB, encoded by setB (b2170); inhibited by carbonylcyanide m-chlorophenylhydrazone; evidence: computational, experimental, PMID 10438463, 10209755
   enzyme: sugar exporter SetA, encoded by setA (b0070); inhibited by phenyl-α-D-glucoside, phenylethyl-β-D-galactopyranoside, p-aminophenyl-β-D-glucoside, phenyl-β-D-glucoside, melibiose, β-D-cellobiose, carbonylcyanide m-chlorophenylhydrazone, p-aminophenyl-α-D-glucoside; Km α-lactose 1900 µM; evidence: experimental, PMID 10209755
- 2'-deoxyguanosine [out] + H+ [out] => 2'-deoxyguanosine [in] + H+ [in] (TRANS-RXN-475; location: inner membrane (sensu Gram-negative Bacteria))
   enzyme: nucleoside:H+ symporter, encoded by nupG (b2964); evidence: experimental, PMID 15513740
- a gentamicin [membrane] + H+ [membrane] => a gentamicin [out] + H+ [in] (TRANS-RXN-360; location: extracellular space to cytosol)
   enzyme: multidrug efflux pump AcrAD-TolC, encoded by acrA (b0463) + acrD (b2470) + tolC (b3035); evidence: experimental, PMID 15743938, 10692383
- fosfomycin [in] + H+ [out] <=> fosfomycin [out] + H+ [in] (TRANS-RXN-342; location: inner membrane (sensu Gram-negative Bacteria))
   enzyme: fosfomycin:H+ antiporter, encoded by mdtG (b1053); evidence: experimental, PMID 11566977
- fumarate [out] + 3 H+ [out] <=> fumarate [in] + 3 H+ [in] (TRANS-RXN-299; location: inner membrane (sensu Gram-negative Bacteria))
   enzyme: fumarate:H+ symport, encoded by dcuA (b4138); evidence: experimental, PMID 8955408
   enzyme: fumarate:H+ symporter, encoded by dcuC (b0621), dcuB (b4123); evidence: experimental, PMID 8955408
- H+ [out] + L-homoserine [in] <=> H+ [in] + L-homoserine [out] (TRANS-RXN-242; location: inner membrane (sensu Gram-negative Bacteria))
   enzyme: homoserine:H+ antiport, encoded by rhtB (b3824); evidence: experimental, PMID 10386596, 12111147, 12879215. Note: The mechanism of homoserine export has not been characterized. It is shown here as homoserine:proton antiport based on energetic and bioinformatic considerations
   enzyme: L-homoserine:H+ antiporter, encoded by rhtA (b0813); inhibited by carbonylcyanide m-chlorophenylhydrazone; evidence: experimental, PMID 12648727. Note: The mechanism of L-homoserine export (shown here as L-homoserine:proton antiport) has not been experimentally characterized.
- H+ [out] + uracil [out] <=> H+ [in] + uracil [in] (TRANS-RXN-132; location: inner membrane (sensu Gram-negative Bacteria))
   enzyme: uracil:H+ symporter, encoded by rutG (b1006); inhibited by cytosine (competitive), alloxanthine (competitive), 5-fluorouracil (competitive), thymine (competitive), carbonylcyanide m-chlorophenylhydrazone, xanthine (competitive); Km uracil 0.56 µM; evidence: experimental, PMID 20400551, 11121068, 29437264
   enzyme: uracil:H+ symporter UraA, encoded by uraA (b2497); inhibited by 5-fluorouracil (competitive), cytosine (competitive), carbonylcyanide m-chlorophenylhydrazone; Km uracil 0.21 µM, uracil 0.5 µM; evidence: experimental, PMID 7721693. Note: Recent evidence suggests that UraA may mediate uracil uptake by facilitated diffusion rather than by proton-coupled symport, as depicted here [PMID 34896363] (and also [PMID 7721693]).
- H+ [out] + phosphate [out] <=> H+ [in] + phosphate [in] (TRANS-RXN-114; location: inner membrane (sensu Gram-negative Bacteria))
   enzyme: phosphate:H+ symporter, encoded by pitA (b3493); evidence: experimental, PMID 6998957, 328484
   enzyme: phosphate:H+ symporter, encoded by pitB (b2987); evidence: computational, experimental, PMID 8110778, 11489853
- H+ [out] + glycolate [out] <=> H+ [in] + glycolate [in] (TRANS-RXN-105; location: inner membrane (sensu Gram-negative Bacteria))
   enzyme: glycolate transporter, encoded by glcA (b2975); evidence: computational, experimental, PMID 10692148, 11283302
   enzyme: glycolate transporter, encoded by lldP (b3603); evidence: experimental, PMID 11785976
- H+ [out] + D-cycloserine [out] <=> H+ [in] + D-cycloserine [in] (RXN0-5203; location: inner membrane (sensu Gram-negative Bacteria))
   enzyme: D-cycloserine:proton symporter, encoded by cycA (b4208); evidence: experimental, PMID 4919992, 4926674, 23316042
- xanthine [out] + H+ [out] <=> xanthine [in] + H+ [in] (RXN-5076; location: inner membrane (sensu Gram-negative Bacteria))
   enzyme: xanthine:H+ symporter, encoded by uacT (b2888); Km xanthine 300 µM; evidence: experimental, PMID 22437829
   enzyme: xanthine:H+ symporter XanP, encoded by xanP (b3654); Km xanthine 3.8 µM; evidence: experimental, PMID 16096267
   enzyme: xanthine:H+ symporter, encoded by rutG (b1006); Km xanthine 65.5 µM; evidence: experimental, PMID 29437264
   enzyme: xanthine:H+ symporter XanQ, encoded by xanQ (b2882); inhibited by carbonylcyanide m-chlorophenylhydrazone; Km xanthine 4.1 µM, xanthine 4.2 µM; evidence: experimental, PMID 16096267
- an [HPr protein]-Nπ-phospho-L-histidine [in] + D-glucosamine [out] => D-glucosamine-6-phosphate [in] + an [HPr]-L-histidine [in] (EC 2.7.1.191; TRANS-RXN-167A; location: inner membrane (sensu Gram-negative Bacteria))
   enzyme: D-glucosamine PTS permease, encoded by nagE (b0679); evidence: experimental, PMID 6450313
   enzyme: D-glucosamine PTS permease, encoded by manX (b1817) + manY (b1818) + manZ (b1819); evidence: experimental, PMID 1097393, 6252281
- PTSH-PHOSPHORYLATED [in] + β-D-cellobiose [out] => β-D-cellobiose 6'-phosphate [in] + PTSH-MONOMER [in] (TRANS-RXN-155; location: inner membrane (sensu Gram-negative Bacteria))
   enzyme: transport of cellobiose, encoded by ascF (b2715); evidence: computational, experimental, PMID 1630307, 3042507
   enzyme: transport and phosphorylation of cellobiose, encoded by chbB (b1738) + chbC (b1737) + chbA (b1736); evidence: experimental, PMID 18028317
- methyl β-D-glucoside [out] + PTSH-PHOSPHORYLATED [in] => methyl β-D-glucoside 6-phosphate [in] + PTSH-MONOMER [in] (TRANS-RXN0-518; location: inner membrane (sensu Gram-negative Bacteria))
   enzyme: transport and phosphorylation of methyl β-D-glucoside, encoded by bglF (b3722); evidence: author statement, PMID 2199437
- an [HPr protein]-Nπ-phospho-L-histidine [in] + 2-O-(α-D-mannosyl)-D-glycerate [out] => 2-O-(6-phospho-α-D-mannosyl)-D-glycerate [in] + an [HPr]-L-histidine [in] (EC 2.7.1.195; RXN0-2522; location: inner membrane (sensu Gram-negative Bacteria))
   enzyme: 2-O-α-mannosyl-D-glycerate specific PTS enzyme II, encoded by mngA (b0731); Km 2-O-(α-D-mannosyl)-D-glycerate 10 µM; evidence: computational, experimental, PMID 14645248
- an [HPr protein]-Nπ-phospho-L-histidine [in] + α,α-trehalose [out] => α,α-trehalose 6-phosphate [in] + an [HPr]-L-histidine [in] (EC 2.7.1.201; TRANS-RXN-168; location: inner membrane (sensu Gram-negative Bacteria))
   enzyme: trehalose PTS permease, encoded by crr (b2417) + treB (b4240); Km α,α-trehalose 16 µM; evidence: experimental, PMID 2160944, 6370169
- D-fructofuranose [out] + PTS Enzyme I-Nτ-phospho-L-histidine [in] => D-fructofuranose 1-phosphate [in] + PTS enzyme I [in] (TRANS-RXN-158; location: inner membrane (sensu Gram-negative Bacteria))
   enzyme: transport and phosphorylation of D-fructofuranose, encoded by fruA (b2167) + fruB (b2169); evidence: curator inference
- an [HPr protein]-Nπ-phospho-L-histidine [in] + N,N'-diacetylchitobiose [out] => N,N'-diacetylchitobiose 6'-phosphate [in] + an [HPr]-L-histidine [in] (EC 2.7.1.196; TRANS-RXN-155B; location: inner membrane (sensu Gram-negative Bacteria))
   enzyme: transport and phosphorylation of chitobiose, encoded by chbB (b1738) + chbC (b1737) + chbA (b1736); evidence: computational, experimental, PMID 9405618, 2092358. Note: The Km for uptake of the non-metabolizable analogue methyl β-diacetylthiochitobiose is 50-100µM [PMID 10913117]
- an [HPr protein]-Nπ-phospho-L-histidine [in] + 2-deoxy-D-glucose [out] => an [HPr]-L-histidine [in] + 2-deoxy-D-glucose 6-phosphate [in] (EC 2.7.1.199; TRANS-RXN0-540; location: inner membrane (sensu Gram-negative Bacteria))
   enzyme: 2-deoxy-D-glucose PTS permease, encoded by manX (b1817) + manY (b1818) + manZ (b1819); evidence: experimental, PMID 4928893, 1097393
